Relations of Homo sapiens HSDL2 in Comparative Toxicogenomics Database, through Pathway Commons
This database curates links between chemicals and genes. Its gene-to-gene pairs are inferred by rule, often only because both genes are linked to the same chemical, so the cited papers may not show a direct effect.

HSDL2 has its expression controlled by PPARD [PMID 16197558]; TNF [PMID 30547786].
HSDL2 has its state changed by ADIPOQ [PMID 19081562, 25526675]; AKR1C3 [PMID 19010312, 20036328, 25526675]; BMP15 [PMID 22366471, 25526675]; BMP2 [PMID 23313114, 25526675]; CGA [PMID 19501113, 20378682, 22451503, 25526675]; CGB3 [PMID 8263139, 18191855, 19368227, 20130263, 22429990, 22461451 and 2 more]; CGB5 [PMID 8263139, 18191855, 19368227, 20130263, 22429990, 22461451 and 2 more]; CGB8 [PMID 8263139, 18191855, 19368227, 20130263, 22429990, 22461451 and 2 more]; COMT [PMID 15288375, 25526675]; CYP19A1 [PMID 9435150, 16024248, 16030167, 16054388, 16569475, 21259292 and 4 more]; CYP1A1 [PMID 25526675, 31374317]; CYP2C19 [PMID 9714305, 25526675]; ESR1 [PMID 16061840, 25526675]; ESRRA [PMID 20351196, 25526675]; FGF8 [PMID 25526675]; FGF9 [PMID 22798350, 25526675]; FSHB [PMID 8263139, 17028438, 18535249, 19081562, 19501113, 22067323 and 12 more]; GDF9 [PMID 22366471, 25526675]; HSD17B1 [PMID 16054388, 18855374, 25526675]; HSD17B12 [PMID 16166196, 17280614, 17641292, 25526675]; HSD17B2 [PMID 16054388, 25526675]; HSD17B4 [PMID 16054388, 25526675]; HSD17B7 [PMID 16054388, 25526675]; IGF1 [PMID 17656051, 19081562, 21239528, 21315524, 22798350, 23152920 and 2 more]; IGF2 [PMID 24055520, 25526675].
HSDL2 has its state changed by LHB [PMID 8263139, 19394185, 23433069, 25526675]; NAMPT [PMID 23315983, 25526675]; PRL [PMID 2943108, 12650681, 25526675]; SULT1E1 [PMID 25526675]; TGFB1 [PMID 18635743, 25526675]; TNF [PMID 16030167, 25526675].
HSDL2 is affected by (-)-epigallocatechin 3-gallate [PMID 22079256]; 17beta-estradiol; 2,3,7,8-tetrachlorodibenzodioxine [PMID 19465110, 20106945, 21632981, 22298810, 33387578]; 22-Hydroxycholesterol; 3,3',4,4',5-pentachlorobiphenyl [PMID 19692669]; 4,4'-sulfonyldiphenol [PMID 34186270]; 5-aza-2'-deoxycytidine [PMID 19194470]; Bisphenol B [PMID 34186270]; GW 501516 [PMID 16197558]; N(alpha)-methyl-L-tryptophan [PMID 31054353]; Resveratrol [PMID 23557933]; all-trans-retinoic acid [PMID 21934132]; aristolochic acid A [PMID 33212167]; azathioprine [PMID 22623647]; bisphenol A [PMID 21786754, 30903817, 34186270, 36675957, 37567409]; bisphenol F [PMID 34186270]; cadmium atom [PMID 24376830]; cisplatin [PMID 22023808, 27392435, 27594783]; copper(II) sulfate [PMID 19549813]; cyclosporin A [PMID 19770486, 20106945, 25562108, 27989131]; decanoyl-CoA; dicrotophos [PMID 28302478]; ethyl methanesulfonate [PMID 23649840]; formaldehyde [PMID 23649840]; hexadecanoic acid [PMID 30547786].
HSDL2 is affected by ivermectin [PMID 32959892]; lauroyl-CoA; methyl methanesulfonate [PMID 23649840, 26011545]; oleic acid [PMID 30547786]; paracetamol [PMID 25704631]; potassium chromate [PMID 22079256]; testosterone [PMID 33359661]; trichostatin A [PMID 24935251, 28542535]; valproic acid [PMID 17292431, 21427059, 23179753, 23527032, 24935251, 25979313 and 2 more].